# polysaccharide O-methyltransferase
EC 2.1.1.18
Class: Transferases > Transferring one-carbon groups > Methyltransferases
Systematic name: S-adenosyl-L-methionine:(1->4)-alpha-D-glucan 6-O-methyltransferase
Also called: polysaccharide methyltransferase; acylpolysacharide 6-methyltransferase; S-adenosyl-L-methionine:1,4-alpha-D-glucan 6-O-methyltransferase

## Reaction
  S-adenosyl-L-methionine + a (1->4)-alpha-D-glucooligosaccharide = S-adenosyl-L-homocysteine + an oligosaccharide containing 6-methyl-D-glucose units

## Reactions in KEGG
  S-Adenosyl-L-methionine + 1,4-alpha-D-Glucooligosaccharide <=> S-Adenosyl-L-homocysteine + Oligosaccharide containing 6-methyl-D-glucose units (R04396)

## Substrates
  S-adenosyl-L-methionine; (1->4)-alpha-D-glucooligosaccharide

## Products
  S-adenosyl-L-homocysteine; oligosaccharide containing 6-methyl-D-glucose units

## History
  EC 2.1.1.18 created 1972

## References
  Ferguson JA and Ballou CE. Biosynthesis of a mycobacterial lipopolysaccharide. Properties of the polysaccharide methyltransferase. J Biol Chem 245:4213-23 (1970) PMID:5503262
